Possible routes of prostaglandin signaling in the induction of tumor angiogenesis
Is cyclooxygenase-2 the alpha and the omega in cancer?. Stephen M. Prescott. J Clin Invest. 2000 Jun 1;105(11):1511-1513. PMC300865, F2

Possible routes of prostaglandin signaling in the induction of tumor angiogenesis. The experiments by Williams () suggest that COX-2 (and presumably prostaglandin synthesis) is required in the upstream stromal cells that provide VEGF to endothelial cells. Other investigators have found that COX-2 is required in the endothelial cells that will form the new blood vessels (downstream). Prostaglandins can exert their effects either through receptors on the cell surface, which are coupled to G proteins and various intracellular signaling pathways, or by the nuclear transcription factors (peroxisome proliferator–activated receptors). The routes through which prostaglandins act in this pathway are not known, but several possibilities are shown. In paracrine signaling, exogenous but locally produced prostaglandins (PG) act on the stromal cell to induce VEGF expression. Autocrine signaling differs in that the prostaglandins are produced in stromal cells and are secreted and act on receptors (blue) on the surface of these same cells. In intracrine signaling, prostaglandins also act on the producing cell, but they do so prior to being secreted. Similar events not shown here could occur in the downstream endothelial cell as well.

Automatic matches of the figure's words to Homo sapiens gene names (unchecked): VEGFA, VEGFC, VEGFD, PGF, VEGFB
